Chrysosplenol C
KEGG compound C10031
Also called: Quercetagetin 3,7,3'-trimethyl ether

[Properties]
- Formula: C18H16O8
- Exact mass: 360.0845
- Mol weight: 360.31

[Classification]
- Lipids > PK  Polyketides > PK12 Flavonoids > PK1211 Flavones and Flavonols
- Phytochemical compounds > Flavonoids > Flavonoids > Flavonols

[Cross-references]
- CAS: 23370-16-3
- PubChem: 12217
- ChEBI: 3690
- LIPIDMAPS: LMPK12112982
- KNApSAcK: C00001031
- NIKKAJI: J19.793I
